# Interferon-α/β receptor
Class: catalytic receptor
Family: Interferon receptor family
Subunits: interferon α/β  receptor 1|Interferon α/β receptor 2

Ligands:
- Endogenous: IFN-α2 [IFNA2] (agonist, non-selective; human)
- Endogenous: IFN-α1/13 [IFNA1|IFNA13] (agonist, non-selective; human)
- Endogenous: IFN-α10 [IFNA10] (agonist, non-selective; human)
- Endogenous: IFN-α14 [IFNA14] (agonist, non-selective; human)
- Endogenous: IFN-α16 [IFNA16] (agonist, non-selective; human)
- Endogenous: IFN-α17 [IFNA17] (agonist, non-selective; human)
- Endogenous: IFN-α21 [IFNA21] (agonist, non-selective; human)
- Endogenous: IFN-α4 [IFNA4] (agonist, non-selective; human)
- Endogenous: IFN-α5 [IFNA5] (agonist, non-selective; human)
- Endogenous: IFN-α6 [IFNA6] (agonist, non-selective; human)
- Endogenous: IFN-α7 [IFNA7] (agonist, non-selective; human)
- Endogenous: IFN-α8 [IFNA8] (agonist, non-selective; human)
- Endogenous: IFN-β [IFNB1] (agonist, non-selective; human)
- Endogenous: IFN-κ [IFNK] (agonist, non-selective; human)
- Endogenous: IFN-ω [IFNW1] (agonist, non-selective; human)
- Approved drug: peginterferon alfa-2b (agonist, selective; human; PMID 10607680)